bisindolylmaleimide
organism not stated, Comparative Toxicogenomics Database, MeSH C088060

Bisindolylmaleimide results in decreased susceptibility to protein:
- TNF (PMID 10072259)
